PelA PelA (pelA, PA3064)

Organism: Pseudomonas aeruginosa PAO1
Location: Unknown
General function: carbohydrate metabolic process, single-species biofilm formation, extracellular polysaccharide biosynthetic process
Specific function: catalytic activity, deacetylase activity

Gene Ontology:
Function: catalytic activity; deacetylase activity
Process: carbohydrate metabolic process; single-species biofilm formation; extracellular polysaccharide biosynthetic process